glycerol-3-phosphate to cytochrome bo oxidase electron transfer (MetaCyc pathway)

11 reactions in ModelSEED biochemistry, ordered through shared intermediates.

1. Glycerol-3-phosphate + 2-Demethylmenaquinone 8 <=> Glycerone-phosphate + 2-Demethylmenaquinol 8
  anaerobic glycerol-3-phosphate dehydrogenase, rxn08558; EC 1.1.5.3, 1.1.99.5
2. Glycerol-3-phosphate + Vitamin K1 <=> Glycerone-phosphate + Phytonadiol
  anaerobic glycerol-3-phosphate dehydrogenase, rxn37445; EC 1.1.5.3
3. Glycerol-3-phosphate + ETR-Quinones <=> Glycerone-phosphate + ETR-Quinols
  anaerobic glycerol-3-phosphate dehydrogenase, rxn26196; EC 1.1.5.3
4. Glycerol-3-phosphate + Ubiquinone-8 => Glycerone-phosphate + Ubiquinol-8
  sn-glycerol 3-phosphate:ubiquinone-8 oxidoreductase, rxn08556; EC 1.1.5.3, 1.1.99.5
5. O2 [inside] + 4 H+ [inside] + 2 Ubiquinol-8 [inside] => 2 H2O [inside] + 4 H+ [outside] + 2 Ubiquinone-8 [inside]
  ubiquinol oxidase, rxn12494; EC 1.10.3.-
6. Glycerol-3-phosphate + Ubiquinones <=> Glycerone-phosphate + Ubiquinols
  sn-glycerol 3-phosphate:ubiquinone oxidoreductase, rxn26180; EC 1.1.5.3
7. O2 [inside] + 5 H+ [inside] + 2 Ubiquinols [inside] <=> 2 H2O [inside] + 5 H+ [outside] + 2 Ubiquinones [inside]
  unnamed reaction, rxn44766
8. Glycerol-3-phosphate + Ubiquinone-9 => Glycerone-phosphate + ubiquinol(9)
  sn-glycerol 3-phosphate:ubiquinone oxidoreductase, rxn37440; EC 1.1.5.3
9. O2 [inside] + 4 H+ [inside] + 2 ubiquinol(9) [inside] => 2 H2O [inside] + 4 H+ [outside] + 2 Ubiquinone-9 [inside]
  ubiquinol oxidase, rxn37452; EC 1.10.3.-
10. Glycerol-3-phosphate + Ubidecarenone => Glycerone-phosphate + ubiquinol(10)
  sn-glycerol 3-phosphate:ubiquinone oxidoreductase, rxn37441; EC 1.1.5.3, 1.1.99.5
11. O2 [inside] + 4 H+ [inside] + 2 ubiquinol(10) [inside] => 2 H2O [inside] + 4 H+ [outside] + 2 Ubidecarenone [inside]
  ubiquinol oxidase, rxn37453; EC 1.10.3.-

Classes: Aerobic Respiration; Electron Transfer; ; Generation of Precursor Metabolite and Energy